# Choriocarcinoma
Organism: Homo sapiens
Source: CPAD, cancer

Members (5):
ARL6IP5, HLA-G, SALL4, TIMP2, TP53BP2